Complex: M-Calpain complex
Organism: Mus musculus
Complex Portal accession: CPX-4301
Also called: CAPN2/CAPNS1 complex; CAPN2/S1 complex; Calpain-2 complex; Conventional Calpain complex
Assembly: Heterodimer

A calcium-dependent protease complex that processes the substrate by limited proteolysis rather than degrading it. In some cases the proteolytic action activates the substrate, for example, it cleaves Cdk5r1/p35 (P61809) into its p25 form that is associated with Alzheimer's disease in human. Involved in cytoskeletal remodeling, signal transduction and implicated in cell cycle regulation and apoptosis. Finely-balanced calpain homeostasis is required as both over and under-activation causes disease. Calpain complexes recognise their substrates based on a short peptide sequence. Inhibited by the intrinsically-unstructured calpastatin (P51125) by its tight binding to the calpain catalytic subunit.

Properties: Calpain (Capn2/mCL) and its small regulatory subunit (Capns1/30K) bind via their respective 5th (of 5) EF-hand motifs. The N-terminus of CAPNS1 contains hydrophobic Gly-clusters, the Gly-rich domain. The catalytically-active cleft is rather deep and narrow which might explains calpain's preference for digesting inter-domain unstructured regions. It is formed by the two calpain protease core domains, PC1 and PC2, containing one Ca2+-binding sites per core. Calcium binding to several domains of both subunits releases the steric hindrance by allowing PC1 and PC2 to move closer to each other while the secondary structures remain essentially unchanged and may result in the dissociation of the small regulatory subunit from the catalytic subunits. Most other members of the calpain family of proteins do not require a regulatory subunit and are activated directly by calcium binding.

Gene Ontology: calcium ion binding (GO:0005509); calcium-dependent cysteine-type endopeptidase activity (GO:0004198); proteolysis (GO:0006508); calpain complex (GO:0110158)

Components:
- Capn2 (Calpain-2 catalytic subunit, UniProt O08529), 1 copy
- Capns1 (Calpain small subunit 1, UniProt O88456), 1 copy

Ligands: Calcium ion (Ca2+, CHEBI:29108)
Antagonists: Calpastatin (CAST, P51125)
EC: 3.4.22.52
Evidence: biological system reconstruction evidence based on orthology evidence used in manual assertion (ECO:0005544)
References: PMID 21864727, PMID 10639123, PMID 22711986, PMID 9271093, PMID 21849499